Organism: Cereibacter sphaeroides (strain ATCC 17029 / ATH 2.4.9) (Rhodobacter sphaeroides)

Sub-pathway: pyridoxine 5'-phosphate from D-erythrose 4-phosphate
Step 5 of 5: Pyridoxine 5'-phosphate synthase, gene pdxJ (Rsph17029_0305), UniProt A3PGF5, EC 2.6.99.2
  3-amino-2-oxopropyl phosphate + 1-deoxy-D-xylulose 5-phosphate = pyridoxine 5'-phosphate + phosphate + 2 H2O + H(+) [RHEA:15265]
  Location: Cytoplasm
  Evidence for the pathway: by sequence model

Pathway: pyridoxine 5'-phosphate biosynthesis (cofactor biosynthesis) in Cereibacter sphaeroides (strain ATCC 17029 / ATH 2.4.9) (Rhodobacter sphaeroides).
